Reaction: NADP+ + Isocitrate <-> H+ + NADPH + CO2 + 2-Oxoglutarate (SABIO-RK) (part 3 of 4)

Sus scrofa: isocitrate dehydrogenase (NADP+) (EC 1.1.1.42), IDH2 (P33198). Source: Implication by site-directed mutagenesis of Arg314 and Tyr316 in the coenzyme site of pig mitochondrial NADP-dependent isocitrate dehydrogenase (PMID 12054490).
  Isocitrate + NADP+ => H+ + NADPH + 2-Oxoglutarate + CO2; tissue heart; cofactor Mn2+; rate law Michaelis-Menten; recombinant; pH 7.4; concentration(Isocitrate) 0.004 M, kcat/Km(NADP+) 3.64e-06 M^-1 s^-1, concentration(NADP+) 0 to 0.0001 M, Vmax 0.00069 ± 2.333e-05 mol s^-1 g^-1, Km(NADP+) 8.8e-06 ± 3e-07 M, concentration(Mn2+) 0.002 M
  Isocitrate + NADP+ => H+ + 2-Oxoglutarate + CO2 + NADPH; tissue heart; cofactor Mn2+; concentration(Mn2+) 0.002 M, concentration(Isocitrate) 0.004 M, concentration(NADP+) 0 to 0.0001 M, Km(NADP+) 9.19e-05 ± 3.9e-06 M, kcat/Km(NADP+) 3.2e-07 M^-1 s^-1, Vmax 0.0006317 ± 1.167e-05 mol s^-1 g^-1
  NADP+ + Isocitrate => NADPH + H+ + 2-Oxoglutarate + CO2; tissue heart; cofactor Mn2+; Km(NADP+) 8e-06 ± 1e-07 M, concentration(NADP+) 0 to 0.0001 M, concentration(Mn2+) 0.002 M, Vmax 0.0008033 ± 5e-06 mol s^-1 g^-1, concentration(Isocitrate) 0.004 M, kcat/Km(NADP+) 4.66e-06 M^-1 s^-1
  NADP+ + Isocitrate => NADPH + CO2 + 2-Oxoglutarate + H+; tissue heart; cofactor Mn2+; Km(NADP+) 3.18e-05 ± 2.9e-06 M, concentration(NADP+) 0 to 0.0001 M, concentration(Mn2+) 0.002 M, Vmax 0.0001567 ± 1.667e-06 mol s^-1 g^-1, kcat/Km(NADP+) 2.3e-07 M^-1 s^-1, concentration(Isocitrate) 0.004 M
  Isocitrate + NADP+ => H+ + 2-Oxoglutarate + CO2 + NADPH; tissue heart; cofactor Mn2+; concentration(Mn2+) 0.002 M, Km(NADP+) 8e-06 ± 6e-07 M, concentration(Isocitrate) 0.004 M, concentration(NADP+) 0 to 0.0001 M, kcat/Km(NADP+) 4.6e-06 M^-1 s^-1, Vmax 0.0007983 ± 5.5e-05 mol s^-1 g^-1
  NADP+ + Isocitrate => NADPH + H+ + CO2 + 2-Oxoglutarate; tissue heart; cofactor Mn2+; kcat/Km(NADP+) 4.41e-06 M^-1 s^-1, concentration(NADP+) 0 to 0.0001 M, Km(NADP+) 7.7e-06 ± 6e-07 M, concentration(Mn2+) 0.002 M, concentration(Isocitrate) 0.004 M, Vmax 0.0007233 ± 2e-05 mol s^-1 g^-1
  NADP+ + Isocitrate => CO2 + NADPH + H+ + 2-Oxoglutarate; tissue heart; inhibited by NAD+; cofactor Mn2+; rate law Competitive inhibition; recombinant; pH 7.4; Ki(NAD+) 0.011 M, concentration(Isocitrate) 0.004 M, Km(NADP+) 8.8e-06 ± 3e-07 M, Vmax 0.00069 ± 2.333e-05 mol s^-1 g^-1, concentration(Mn2+) 0.002 M, concentration(NADP+) 0 to 0.0001 M, concentration(NAD+) 0.03 M
  Isocitrate + NADP+ => NADPH + 2-Oxoglutarate + H+ + CO2; tissue heart; inhibited by NAD+; cofactor Mn2+; concentration(Isocitrate) 0.004 M, concentration(NADP+) 0 to 0.0001 M, concentration(Mn2+) 0.002 M, Ki(NAD+) 0.008 M, concentration(NAD+) 0.03 M, Km(NADP+) 9.19e-05 ± 3.9e-06 M, Vmax 0.0006317 ± 1.167e-05 mol s^-1 g^-1
  NADP+ + Isocitrate => 2-Oxoglutarate + H+ + CO2 + NADPH; tissue heart; inhibited by NAD+; cofactor Mn2+; Km(NADP+) 8e-06 ± 1e-07 M, concentration(Mn2+) 0.002 M, concentration(Isocitrate) 0.004 M, Vmax 0.0008033 ± 5e-06 mol s^-1 g^-1, Ki(NAD+) 0.012 M, concentration(NADP+) 0 to 0.0001 M, concentration(NAD+) 0.03 M
  NADP+ + Isocitrate => H+ + 2-Oxoglutarate + CO2 + NADPH; tissue heart; inhibited by NAD+; cofactor Mn2+; Vmax 0.0001567 ± 1.667e-06 mol s^-1 g^-1, concentration(Isocitrate) 0.004 M, Km(NADP+) 3.18e-05 ± 2.9e-06 M, concentration(NAD+) 0.03 M, Ki(NAD+) 0.011 M, concentration(Mn2+) 0.002 M, concentration(NADP+) 0 to 0.0001 M
  NADP+ + Isocitrate => NADPH + H+ + CO2 + 2-Oxoglutarate; tissue heart; cofactor Mn2+; rate law Michaelis-Menten; recombinant; pH 7.4; concentration(Mn2+) 0.002 M, concentration(NADP+) 0.0001 M, concentration(Isocitrate) 0 to 0.004 M, Vmax 0.00069 ± 2.333e-05 mol s^-1 g^-1, Km(Isocitrate) 7.4e-06 ± 9e-07 M
  Isocitrate + NADP+ => NADPH + CO2 + 2-Oxoglutarate + H+; tissue heart; cofactor Mn2+; rate law Michaelis-Menten; recombinant; pH 7.4; concentration(Mn2+) 0.002 M, concentration(Isocitrate) 0 to 0.004 M, Km(Isocitrate) 1.01e-05 ± 1e-07 M, concentration(NADP+) 0.001 M
  NADP+ + Isocitrate => 2-Oxoglutarate + CO2 + NADPH + H+; tissue heart; cofactor Mn2+; rate law Michaelis-Menten; recombinant; pH 7.4; Vmax 0.00069 ± 2.333e-05 mol s^-1 g^-1, concentration(Isocitrate) 0.004 M, concentration(NADP+) 0.0001 M, Km(Mn2+) 3e-07 ± 1e-07 M
  NADP+ + Isocitrate => NADPH + H+ + CO2 + 2-Oxoglutarate; tissue heart; cofactor Mn2+; rate law Michaelis-Menten; recombinant; pH 7.4; Km(Mn2+) 3.7e-06 ± 2e-07 M, concentration(NADP+) 0.001 M, concentration(Isocitrate) 0.004 M
  NADP+ + Isocitrate => 2-Oxoglutarate + H+ + NADPH + CO2; tissue heart; cofactor Mn2+; concentration(Isocitrate) 0 to 0.004 M, concentration(NADP+) 0.001 M, Km(Isocitrate) 1.08e-05 ± 6e-07 M, concentration(Mn2+) 0.002 M, Vmax 0.0006317 ± 1.167e-05 mol s^-1 g^-1
  Isocitrate + NADP+ => CO2 + NADPH + 2-Oxoglutarate + H+; tissue heart; cofactor Mn2+; concentration(NADP+) 0.001 M, Km(Mn2+) 3e-06 ± 1e-07 M, concentration(Isocitrate) 0.004 M, Vmax 0.0006317 ± 1.167e-05 mol s^-1 g^-1
  Isocitrate + NADP+ => CO2 + 2-Oxoglutarate + NADPH + H+; tissue heart; cofactor Mn2+; Km(Isocitrate) 5.9e-06 ± 3e-07 M, concentration(Mn2+) 0.002 M, concentration(Isocitrate) 0 to 0.004 M, concentration(NADP+) 0.0001 M, Vmax 0.0008033 ± 5e-06 mol s^-1 g^-1
  NADP+ + Isocitrate => 2-Oxoglutarate + H+ + NADPH + CO2; tissue heart; cofactor Mn2+; Vmax 0.0008033 ± 5e-06 mol s^-1 g^-1, concentration(Isocitrate) 0.004 M, concentration(NADP+) 0.0001 M, Km(Mn2+) 4e-07 ± 0 M
  Isocitrate + NADP+ => NADPH + H+ + CO2 + 2-Oxoglutarate; tissue heart; cofactor Mn2+; Km(Isocitrate) 1.1e-05 ± 3e-07 M, concentration(NADP+) 0.001 M, Vmax 0.0001567 ± 1.667e-06 mol s^-1 g^-1, concentration(Isocitrate) 0 to 0.004 M, concentration(Mn2+) 0.002 M
  NADP+ + Isocitrate => 2-Oxoglutarate + NADPH + H+ + CO2; tissue heart; cofactor Mn2+; concentration(NADP+) 0.001 M, concentration(Isocitrate) 0.004 M, Km(Mn2+) 3.4e-06 ± 2e-07 M, Vmax 0.0001567 ± 1.667e-06 mol s^-1 g^-1
  NADP+ + Isocitrate => 2-Oxoglutarate + H+ + CO2 + NADPH; tissue heart; cofactor Mn2+; Vmax 0.0007983 ± 5.5e-05 mol s^-1 g^-1, concentration(Isocitrate) 0 to 0.004 M, concentration(NADP+) 0.0001 M, concentration(Mn2+) 0.002 M, Km(Isocitrate) 1e-05 ± 1e-06 M
  NADP+ + Isocitrate => NADPH + H+ + 2-Oxoglutarate + CO2; tissue heart; cofactor Mn2+; Vmax 0.0007983 ± 5.5e-05 mol s^-1 g^-1, concentration(Isocitrate) 0.004 M, Km(Mn2+) 5e-07 ± 1e-07 M, concentration(NADP+) 0.0001 M
  Isocitrate + NADP+ => CO2 + NADPH + H+ + 2-Oxoglutarate; tissue heart; cofactor Mn2+; Km(Isocitrate) 6.2e-06 ± 1.5e-06 M, concentration(NADP+) 0.0001 M, concentration(Isocitrate) 0 to 0.004 M, Vmax 0.0007233 ± 2e-05 mol s^-1 g^-1, concentration(Mn2+) 0.002 M
  NADP+ + Isocitrate => H+ + 2-Oxoglutarate + CO2 + NADPH; tissue heart; cofactor Mn2+; Km(Mn2+) 4e-07 ± 0 M, concentration(Isocitrate) 0.004 M, concentration(NADP+) 0.0001 M, Vmax 0.0007233 ± 2e-05 mol s^-1 g^-1
Sus scrofa: isocitrate dehydrogenase (NADP+) (EC 1.1.1.42), IDH2 (P33198). Source: Critical role of Lys212 and Tyr140 in porcine NADP-dependent isocitrate dehydrogenase (PMID 14512428).
  NADP+ + Isocitrate => CO2 + NADPH + H+ + 2-Oxoglutarate; tissue heart; cofactor Mn2+; recombinant; pH 7.4; Vmax 0.00066 ± 2e-05 mol s^-1 g^-1, Km(NADP+) 9.85e-06 ± 7.9e-07 M, concentration(Isocitrate) 0.004 M, concentration(Mn2+) 0.002 M
  NADP+ + Isocitrate => 2-Oxoglutarate + H+ + NADPH + CO2; tissue heart; cofactor Mn2+; Km(NADP+) 1.37e-05 ± 1.5e-06 M, concentration(Mn2+) 0.002 M, concentration(Isocitrate) 0.004 M, Vmax 1.217e-06 ± 5e-08 mol s^-1 g^-1
  Isocitrate + NADP+ => H+ + CO2 + 2-Oxoglutarate + NADPH; tissue heart; cofactor Mn2+; concentration(Mn2+) 0.002 M, Km(NADP+) 7.29e-06 ± 6e-07 M, concentration(Isocitrate) 0.004 M, Vmax 5e-08 ± 1.667e-08 mol s^-1 g^-1
  Isocitrate + NADP+ => NADPH + CO2 + 2-Oxoglutarate + H+; tissue heart; cofactor Mn2+; concentration(Isocitrate) 0.004 M, concentration(Mn2+) 0.002 M, Vmax 5.567e-05 ± 1.5e-06 mol s^-1 g^-1, Km(NADP+) 1.82e-05 ± 1.1e-06 M
  Isocitrate + NADP+ => 2-Oxoglutarate + NADPH + CO2 + H+; tissue heart; cofactor Mn2+; recombinant; pH 7.4; concentration(Mn2+) 0.002 M, Vmax 0.00066 ± 2e-05 mol s^-1 g^-1, concentration(NADP+) 0.0001 M, Km(Isocitrate) 7.47e-06 ± 9.7e-07 M
  NADP+ + Isocitrate => NADPH + CO2 + 2-Oxoglutarate + H+; tissue heart; cofactor Mn2+; concentration(NADP+) 0.0001 M, concentration(Mn2+) 0.002 M, Vmax 1.217e-06 ± 5e-08 mol s^-1 g^-1, Km(Isocitrate) 9.76e-06 ± 1.11e-06 M
  NADP+ + Isocitrate => CO2 + NADPH + 2-Oxoglutarate + H+; tissue heart; cofactor Mn2+; Km(Isocitrate) 9.24e-06 ± 8.2e-07 M, concentration(Mn2+) 0.002 M, Vmax 5e-08 ± 1.667e-08 mol s^-1 g^-1, concentration(NADP+) 0.0001 M
  Isocitrate + NADP+ => NADPH + 2-Oxoglutarate + H+ + CO2; tissue heart; cofactor Mn2+; Km(Isocitrate) 0.000116 ± 1.6e-05 M, Vmax 5.567e-05 ± 1.5e-06 mol s^-1 g^-1, concentration(NADP+) 0.0001 M, concentration(Mn2+) 0.002 M
  NADP+ + Isocitrate => NADPH + 2-Oxoglutarate + CO2 + H+; tissue heart; cofactor Mn2+; recombinant; pH 7.4; concentration(Isocitrate) 0.004 M, Vmax 0.00066 ± 2e-05 mol s^-1 g^-1, concentration(NADP+) 0.0001 M, Km(Mn2+) 1.1e-07 ± 1e-08 M
  Isocitrate + NADP+ => NADPH + H+ + CO2 + 2-Oxoglutarate; tissue heart; cofactor Mn2+; Km(Mn2+) 9.1e-07 ± 3.1e-07 M, concentration(NADP+) 0.0001 M, concentration(Isocitrate) 0.004 M, Vmax 1.217e-06 ± 5e-08 mol s^-1 g^-1
  Isocitrate + NADP+ => CO2 + NADPH + 2-Oxoglutarate + H+; tissue heart; cofactor Mn2+; Vmax 5e-08 ± 1.667e-08 mol s^-1 g^-1, concentration(NADP+) 0.0001 M, Km(Mn2+) 1.05e-06 ± 4.9e-07 M, concentration(Isocitrate) 0.004 M
  Isocitrate + NADP+ => NADPH + CO2 + H+ + 2-Oxoglutarate; tissue heart; cofactor Mn2+; Km(Mn2+) 0.000252 ± 2.72e-05 M, Vmax 5.567e-05 ± 1.5e-06 mol s^-1 g^-1, concentration(NADP+) 0.0001 M, concentration(Isocitrate) 0.004 M
  NADP+ + Isocitrate => H+ + CO2 + 2-Oxoglutarate + NADPH; tissue heart; cofactor Mn2+; pH 5 to 8.8, unknown 5.78 ± 0.04, concentration(NADP+) 0.0001 M, concentration(Isocitrate) 0.004 M, Vmax 0.0005817 ± 8.333e-06 mol s^-1 g^-1, concentration(Mn2+) 0.002 M
  NADP+ + Isocitrate => NADPH + H+ + 2-Oxoglutarate + CO2; tissue heart; cofactor Mn2+; concentration(Isocitrate) 0.004 M, concentration(NADP+) 0.0001 M, concentration(Mn2+) 0.002 M, Vmax 2.367e-06 ± 6.667e-08 mol s^-1 g^-1, pH 5 to 8.8, unknown 7.47 ± 0.03
  Isocitrate + NADP+ => H+ + CO2 + 2-Oxoglutarate + NADPH; tissue heart; cofactor Mn2+; concentration(Isocitrate) 0.004 M, pH 5 to 8.8, concentration(NADP+) 0.0001 M, Vmax 1.5e-07 ± 1.667e-08 mol s^-1 g^-1, concentration(Mn2+) 0.002 M, unknown 8.38 ± 0.27
  Isocitrate + NADP+ => H+ + NADPH + 2-Oxoglutarate + CO2; tissue heart; cofactor Mn2+; concentration(NADP+) 0.0002 M, unknown 5.94 ± 0.05, Vmax 5.117e-05 ± 1.167e-06 mol s^-1 g^-1, pH 5 to 8.8, concentration(Isocitrate) 0.008 M, concentration(Mn2+) 0.004 M
  Isocitrate + NADP+ => CO2 + 2-Oxoglutarate + H+ + NADPH; tissue heart; cofactor Mn2+; concentration(Mn2+) 0.002 M, concentration(Isocitrate) 0.004 M, Vmax 1.833e-06 ± 5e-08 mol s^-1 g^-1, Km(NADP+) 2.25e-06 ± 3.5e-07 M
  Isocitrate + NADP+ => CO2 + H+ + NADPH + 2-Oxoglutarate; tissue heart; cofactor Mn2+; Km(NADP+) 4.6e-07 ± 4e-08 M, Vmax 1.7e-06 ± 3.333e-08 mol s^-1 g^-1, concentration(Isocitrate) 0.004 M, concentration(Mn2+) 0.002 M
  Isocitrate + NADP+ => 2-Oxoglutarate + CO2 + NADPH + H+; tissue heart; cofactor Mn2+; concentration(Mn2+) 0.002 M, Km(NADP+) 4.2e-07 ± 5e-08 M, Vmax 2.017e-06 ± 3.333e-08 mol s^-1 g^-1, concentration(Isocitrate) 0.004 M
  Isocitrate + NADP+ => H+ + NADPH + 2-Oxoglutarate + CO2; tissue heart; cofactor Mn2+; concentration(Isocitrate) 0.004 M, Km(NADP+) 5.1e-07 ± 4e-08 M, Vmax 3.05e-06 ± 3.333e-08 mol s^-1 g^-1, concentration(Mn2+) 0.002 M
  Isocitrate + NADP+ => H+ + NADPH + CO2 + 2-Oxoglutarate; tissue heart; cofactor Mn2+; Vmax 1.833e-06 ± 5e-08 mol s^-1 g^-1, concentration(Mn2+) 0.002 M, concentration(NADP+) 0.0001 M, Km(Isocitrate) 5.2e-06 ± 6e-07 M
  Isocitrate + NADP+ => H+ + NADPH + 2-Oxoglutarate + CO2; tissue heart; cofactor Mn2+; Km(Isocitrate) 5.7e-07 ± 8e-08 M, concentration(Mn2+) 0.002 M, concentration(NADP+) 0.0001 M, Vmax 1.7e-06 ± 3.333e-08 mol s^-1 g^-1
  Isocitrate + NADP+ => NADPH + CO2 + 2-Oxoglutarate + H+; tissue heart; cofactor Mn2+; Vmax 2.017e-06 ± 3.333e-08 mol s^-1 g^-1, concentration(NADP+) 0.0001 M, concentration(Mn2+) 0.002 M, Km(Isocitrate) 7.2e-07 ± 1.5e-07 M
  Isocitrate + NADP+ => NADPH + CO2 + H+ + 2-Oxoglutarate; tissue heart; cofactor Mn2+; concentration(Mn2+) 0.002 M, concentration(NADP+) 0.0001 M, Km(Isocitrate) 5.32e-06 ± 2.8e-07 M, Vmax 3.05e-06 ± 3.333e-08 mol s^-1 g^-1
  Isocitrate + NADP+ => 2-Oxoglutarate + CO2 + H+ + NADPH; tissue heart; cofactor Mn2+; recombinant; pH 6.2; Vmax 0.00066 ± 2e-05 mol s^-1 g^-1, concentration(NADP+) 0.0001 M, concentration(Isocitrate) 0.004 M, Km(Mn2+) 3.8e-07 ± 3e-08 M
  NADP+ + Isocitrate => CO2 + NADPH + H+ + 2-Oxoglutarate; tissue heart; cofactor Mn2+; concentration(NADP+) 0.0001 M, Km(Mn2+) 4e-08 ± 7e-09 M, concentration(Isocitrate) 0.004 M, Vmax 1.833e-06 ± 5e-08 mol s^-1 g^-1
  NADP+ + Isocitrate => H+ + NADPH + 2-Oxoglutarate + CO2; tissue heart; cofactor Mn2+; concentration(NADP+) 0.0001 M, Km(Mn2+) 8.4e-08 ± 1.5e-08 M, Vmax 2.017e-06 ± 3.333e-08 mol s^-1 g^-1, concentration(Isocitrate) 0.004 M
  NADP+ + Isocitrate => H+ + NADPH + CO2 + 2-Oxoglutarate; tissue heart; cofactor Mn2+; Vmax 3.05e-06 ± 3.333e-08 mol s^-1 g^-1, concentration(NADP+) 0.0001 M, concentration(Isocitrate) 0.004 M, Km(Mn2+) 0.000131 ± 6.79e-06 M
Sus scrofa: isocitrate dehydrogenase (NADP+) (EC 1.1.1.42), IDH2 (P33198). Source: Ligands of the Mn2+ bound to porcine mitochondrial NADP-dependent isocitrate dehydrogenase, as assessed by mutagenesis (PMID 15005617).
  Isocitrate + NADP+ => H+ + CO2 + 2-Oxoglutarate + NADPH; tissue heart; cofactor Mn2+; recombinant; pH 7.4, 25 °C; concentration(NADP+) 0 to 0.001 M, Km(NADP+) 5.59e-06 ± 4.2e-07 M, Km(Isocitrate) 8.37e-06 ± 9.6e-07 M, Vmax 0.000715 ± 1.667e-05 mol s^-1 g^-1, concentration(Isocitrate) 0 to 0.004 M, Km(Mn2+) 3.3e-07 ± 6e-08 M, concentration(Mn2+) 0 to 0.002 M
  Isocitrate + NADP+ => NADPH + CO2 + 2-Oxoglutarate + H+; tissue heart; cofactor Mn2+; concentration(Mn2+) 0 to 0.01 M, Vmax 1.333e-06 ± 1.667e-07 mol s^-1 g^-1, Km(Isocitrate) 0.001422 ± 3.1e-05 M, concentration(NADP+) 0 to 0.001 M, Km(NADP+) 9.24e-05 M, concentration(Isocitrate) 0 to 0.004 M, Km(Mn2+) 0.001003 ± 0.000202 M
  Isocitrate + NADP+ => 2-Oxoglutarate + CO2 + H+ + NADPH; tissue heart; cofactor Mn2+; Km(Mn2+) 0.000219 ± 5.9e-05 M, Km(NADP+) 7.81e-05 ± 1.2e-05 M, concentration(Isocitrate) 0 to 0.004 M, concentration(Mn2+) 0 to 0.002 M, concentration(NADP+) 0 to 0.001 M, Vmax 3.333e-07 mol s^-1 g^-1, Km(Isocitrate) 0.000117 ± 1.2e-05 M
  Isocitrate + NADP+ => H+ + 2-Oxoglutarate + CO2 + NADPH; tissue heart; cofactor Mn2+; Km(NADP+) 7.66e-05 M, Vmax 0.0002 mol s^-1 g^-1, concentration(Mn2+) 0 to 0.002 M, concentration(Isocitrate) 0 to 0.004 M, concentration(NADP+) 0 to 0.001 M, Km(Mn2+) 3.1e-07 ± 5e-08 M, Km(Isocitrate) 8.7e-06 ± 9e-07 M
  NADP+ + Isocitrate => CO2 + NADPH + H+ + 2-Oxoglutarate; tissue heart; cofactor Mn2+; Vmax 7.333e-08 ± 1.667e-08 mol s^-1 g^-1, Km(Isocitrate) 4.46e-05 M, concentration(Mn2+) 0 to 0.002 M, concentration(NADP+) 0 to 0.001 M, Km(NADP+) 4.25e-06 ± 6.8e-07 M, concentration(Isocitrate) 0 to 0.004 M, Km(Mn2+) 0.000241 ± 8.5e-05 M
  Isocitrate + NADP+ => H+ + CO2 + 2-Oxoglutarate + NADPH; tissue heart; cofactor Mn2+; concentration(Isocitrate) 0 to 0.004 M, concentration(NADP+) 0 to 0.001 M, Km(NADP+) 1.29e-05 ± 1e-06 M, Km(Mn2+) 1.3e-07 ± 2e-08 M, concentration(Mn2+) 0 to 0.002 M, Km(Isocitrate) 1.02e-05 ± 1e-06 M, Vmax 2.733e-05 ± 3.833e-06 mol s^-1 g^-1
  Isocitrate + NADP+ => 2-Oxoglutarate + NADPH + CO2 + H+; tissue heart; cofactor Mn2+; concentration(Isocitrate) 0 to 0.004 M, concentration(NADP+) 0 to 0.001 M, Vmax 1.167e-05 ± 1.167e-06 mol s^-1 g^-1, Km(Isocitrate) 6.38e-06 ± 7.2e-07 M, concentration(Mn2+) 0 to 0.002 M, Km(NADP+) 8.85e-06 ± 7.9e-07 M, Km(Mn2+) 1.2e-07 ± 3e-08 M
  Isocitrate + NADP+ => 2-Oxoglutarate + CO2 + NADPH + H+; tissue heart; cofactor Mn2+; concentration(NADP+) 0 to 0.001 M, Vmax 3e-06 ± 1.667e-07 mol s^-1 g^-1, Km(NADP+) 4.14e-06 ± 7.6e-07 M, concentration(Mn2+) 0 to 0.002 M, concentration(Isocitrate) 0 to 0.004 M, Km(Mn2+) 2.9e-07 ± 9e-08 M, Km(Isocitrate) 3.71e-06 M
  Isocitrate + NADP+ => NADPH + CO2 + H+ + 2-Oxoglutarate; tissue heart; cofactor Mg2+; recombinant; pH 7.4, 25 °C; Km(Mg2+) 2.39e-06 ± 5.8e-07 M, concentration(NADP+) 0.001 M, Vmax 0.000415 mol s^-1 g^-1, concentration(Isocitrate) 0.004 M, concentration(Mg2+) 0 to 0.002 M
  NADP+ + Isocitrate => H+ + 2-Oxoglutarate + CO2 + NADPH; tissue heart; cofactor Cd2+; recombinant; pH 7.4, 25 °C; concentration(Cd2+) 0 to 0.002 M, Km(Cd2+) 5.21e-06 ± 5.8e-07 M, concentration(NADP+) 0.001 M, concentration(Isocitrate) 0.004 M, Vmax 0.00071 ± 5e-06 mol s^-1 g^-1
  Isocitrate + NADP+ => CO2 + 2-Oxoglutarate + H+ + NADPH; tissue heart; cofactor Zn2+; recombinant; pH 7.4, 25 °C; concentration(Zn2+) 0 to 0.002 M, Km(Zn2+) 3.94e-06 M, concentration(NADP+) 0.001 M, concentration(Isocitrate) 0.004 M, Vmax 0.0005617 mol s^-1 g^-1
  NADP+ + Isocitrate => NADPH + 2-Oxoglutarate + CO2 + H+; tissue heart; cofactor Co2+; recombinant; pH 7.4, 25 °C; concentration(NADP+) 0.001 M, Vmax 0.000285 ± 1.167e-05 mol s^-1 g^-1, concentration(Co2+) 0 to 0.002 M, concentration(Isocitrate) 0.004 M, Km(Co2+) 5.91e-06 M
  NADP+ + Isocitrate => NADPH + H+ + CO2 + 2-Oxoglutarate; tissue heart; cofactor Mg2+; concentration(Mg2+) 0 to 0.002 M, Vmax 7.6e-05 ± 6.667e-07 mol s^-1 g^-1, Km(Mg2+) 1.37e-06 M, concentration(Isocitrate) 0.004 M, concentration(NADP+) 0.001 M
  Isocitrate + NADP+ => NADPH + H+ + CO2 + 2-Oxoglutarate; tissue heart; cofactor Cd2+; Km(Cd2+) 5e-07 ± 9e-08 M, concentration(Isocitrate) 0.004 M, concentration(NADP+) 0.001 M, concentration(Cd2+) 0 to 0.002 M, Vmax 5.233e-05 ± 1e-06 mol s^-1 g^-1
  Isocitrate + NADP+ => NADPH + CO2 + H+ + 2-Oxoglutarate; tissue heart; cofactor Zn2+; Km(Zn2+) 4e-07 ± 4e-08 M, concentration(NADP+) 0.001 M, Vmax 8.133e-05 ± 1.333e-06 mol s^-1 g^-1, concentration(Isocitrate) 0.004 M, concentration(Zn2+) 0 to 0.002 M
  Isocitrate + NADP+ => NADPH + CO2 + H+ + 2-Oxoglutarate; tissue heart; cofactor Co2+; Vmax 8.433e-05 ± 2.833e-06 mol s^-1 g^-1, concentration(Co2+) 0 to 0.002 M, concentration(Isocitrate) 0.004 M, concentration(NADP+) 0.001 M, Km(Co2+) 1.23e-06 ± 2.5e-07 M
  Isocitrate + NADP+ => CO2 + H+ + NADPH + 2-Oxoglutarate; tissue heart; cofactor Co2+; Vmax 1.733e-05 ± 5e-07 mol s^-1 g^-1, concentration(NADP+) 0.001 M, concentration(Isocitrate) 0.004 M, Km(Co2+) 4e-07 M, concentration(Co2+) 0 to 0.002 M
  NADP+ + Isocitrate => 2-Oxoglutarate + CO2 + NADPH + H+; tissue heart; cofactor Zn2+; concentration(NADP+) 0.001 M, Vmax 1.733e-05 ± 5e-07 mol s^-1 g^-1, concentration(Zn2+) 0 to 0.002 M, Km(Zn2+) 4e-07 M, concentration(Isocitrate) 0.004 M
  NADP+ + Isocitrate => NADPH + H+ + 2-Oxoglutarate + CO2; tissue heart; cofactor Mg2+; Km(Mg2+) 2.87e-06 ± 6.3e-07 M, Vmax 2.267e-05 ± 3.333e-07 mol s^-1 g^-1, concentration(Mg2+) 0 to 0.002 M, concentration(NADP+) 0.001 M, concentration(Isocitrate) 0.004 M
  NADP+ + Isocitrate => H+ + NADPH + 2-Oxoglutarate + CO2; tissue heart; cofactor Cd2+; Km(Cd2+) 1.34e-06 ± 2.9e-07 M, concentration(Isocitrate) 0.004 M, concentration(NADP+) 0.001 M, Vmax 1.867e-05 ± 5e-07 mol s^-1 g^-1, concentration(Cd2+) 0 to 0.002 M
  NADP+ + Isocitrate => CO2 + H+ + 2-Oxoglutarate + NADPH; tissue heart; cofactor Cd2+; Vmax 4.35e-05 ± 2.167e-06 mol s^-1 g^-1, Km(Cd2+) 2.47e-05 M, concentration(Isocitrate) 0.004 M, concentration(Cd2+) 0 to 0.002 M, concentration(NADP+) 0.001 M
  NADP+ + Isocitrate => CO2 + 2-Oxoglutarate + H+ + NADPH; tissue heart; cofactor Mg2+; Km(Mg2+) 6.47e-06 ± 6.8e-07 M, concentration(Isocitrate) 0.004 M, Vmax 1.833e-06 mol s^-1 g^-1, concentration(NADP+) 0.001 M, concentration(Mg2+) 0 to 0.002 M
  NADP+ + Isocitrate => H+ + 2-Oxoglutarate + CO2 + NADPH; tissue heart; cofactor Zn2+; concentration(Zn2+) 0 to 0.002 M, Vmax 3.85e-05 ± 1.833e-06 mol s^-1 g^-1, concentration(NADP+) 0.001 M, concentration(Isocitrate) 0.004 M, Km(Zn2+) 9.51e-06 M
  Isocitrate + NADP+ => 2-Oxoglutarate + NADPH + CO2 + H+; tissue heart; cofactor Co2+; Km(Co2+) 6e-06 M, Vmax 3.833e-06 ± 2.5e-06 mol s^-1 g^-1, concentration(Co2+) 0 to 0.002 M, concentration(NADP+) 0.001 M, concentration(Isocitrate) 0.004 M
  NADP+ + Isocitrate => NADPH + 2-Oxoglutarate + CO2 + H+; tissue heart; cofactor Mn2+; Vmax 0.000715 ± 1.667e-05 mol s^-1 g^-1, concentration(NADP+) 0.0002 to 0.001 M, pKa 5.24 ± 0.03, pH 5 to 8, concentration(Isocitrate) 0.004 to 0.008 M, concentration(Mn2+) 0.002 to 0.004 M
  NADP+ + Isocitrate => H+ + NADPH + 2-Oxoglutarate + CO2; tissue heart; cofactor Mg2+; concentration(NADP+) 0.0002 to 0.0005 M, concentration(Isocitrate) 0.004 to 0.008 M, pH 5 to 8, concentration(Mg2+) 0.002 to 0.004 M, pKa 5.73 ± 0.02, Vmax 0.000415 mol s^-1 g^-1
  Isocitrate + NADP+ => H+ + NADPH + 2-Oxoglutarate + CO2; tissue heart; cofactor Cd2+; concentration(Isocitrate) 0.004 to 0.008 M, concentration(NADP+) 0.00025 to 0.0005 M, pKa 5.41 ± 0.06, pH 5 to 8, concentration(Cd2+) 0.002 M, Vmax 0.00071 ± 5e-06 mol s^-1 g^-1
  NADP+ + Isocitrate => NADPH + CO2 + H+ + 2-Oxoglutarate; tissue heart; cofactor Co2+; concentration(Isocitrate) 0.004 to 0.008 M, concentration(NADP+) 0.0005 M, pKa 5.07 ± 0.04, concentration(Co2+) 0.002 M, pH 5 to 8, Vmax 0.000285 ± 1.167e-05 mol s^-1 g^-1
  NADP+ + Isocitrate => CO2 + H+ + 2-Oxoglutarate + NADPH; tissue heart; cofactor Mn2+; pH 5 to 8, pKa 8.27 ± 0.1, Vmax 1.167e-06 ± 1.667e-07 mol s^-1 g^-1, concentration(Mn2+) 0.002 to 0.004 M, concentration(NADP+) 0.0005 to 0.001 M, concentration(Isocitrate) 0.004 to 0.008 M
  NADP+ + Isocitrate => H+ + CO2 + NADPH + 2-Oxoglutarate; tissue heart; cofactor Mn2+; Vmax 2.733e-05 ± 3.833e-06 mol s^-1 g^-1, pH 5 to 8, concentration(Mn2+) 0.002 to 0.004 M, pKa 5 ± 0.03, concentration(NADP+) 0.0005 to 0.001 M, concentration(Isocitrate) 0.004 to 0.008 M
  Isocitrate + NADP+ => 2-Oxoglutarate + NADPH + CO2 + H+; tissue heart; cofactor Mn2+; concentration(Mn2+) 0.002 to 0.004 M, pKa 5.53 ± 0.09, pH 5 to 8, concentration(Isocitrate) 0.004 to 0.008 M, concentration(NADP+) 0.0005 to 0.001 M, Vmax 1.883e-05 ± 1.167e-06 mol s^-1 g^-1
  NADP+ + Isocitrate => CO2 + 2-Oxoglutarate + H+ + NADPH; tissue heart; cofactor Mn2+; concentration(Mn2+) 0.002 to 0.004 M, concentration(Isocitrate) 0.004 to 0.008 M, concentration(NADP+) 0.0005 to 0.001 M, pH 5 to 8, Vmax 3e-06 ± 1.667e-07 mol s^-1 g^-1, pKa 4.69 ± 0.11
  NADP+ + Isocitrate => CO2 + H+ + NADPH + 2-Oxoglutarate; tissue heart; cofactor Mn2+; concentration(NADP+) 0.0005 to 0.002 M, pKa 5.24 ± 0.06, concentration(Mn2+) 0.002 to 0.004 M, pH 5 to 8, concentration(Isocitrate) 0.004 to 0.008 M, Vmax 0.0002 mol s^-1 g^-1
  NADP+ + Isocitrate => 2-Oxoglutarate + CO2 + NADPH + H+; tissue heart; cofactor Mn2+; concentration(Mn2+) 0.002 to 0.008 M, pKa 8.18 ± 0.07, pH 5 to 8, concentration(NADP+) 0.0005 to 0.002 M, concentration(Isocitrate) 0.004 to 0.016 M, Vmax 8.333e-07 mol s^-1 g^-1
  Isocitrate + NADP+ => NADPH + 2-Oxoglutarate + CO2 + H+; tissue heart; cofactor Mn2+; concentration(Isocitrate) 0.016 M, pH 5 to 8, concentration(Mn2+) 0.008 M, concentration(NADP+) 0.001 to 0.002 M, pKa 7.76 ± 0.06, Vmax 9.5e-06 ± 6.667e-07 mol s^-1 g^-1
Sus scrofa: isocitrate dehydrogenase (NADP+) (EC 1.1.1.42), IDH2 (P33198). Source: Ser95, Asn97, and Thr78 are important for the catalytic function of porcine NADP-dependent isocitrate dehydrogenase (PMID 15576556).
  Isocitrate + NADP+ => H+ + NADPH + 2-Oxoglutarate + CO2; tissue heart; cofactor Mn2+; recombinant; pH 7.4, 25 °C; concentration(Isocitrate) 0.004 M, Vmax 0.00066 ± 2e-05 mol s^-1 g^-1, concentration(Mn2+) 0.002 M, Km(NADP+) 9.85e-06 ± 7.9e-07 M, concentration(NADP+) 0 to 0.0001 M
  NADP+ + Isocitrate => NADPH + H+ + CO2 + 2-Oxoglutarate; tissue heart; cofactor Mn2+; concentration(Mn2+) 0.002 M, concentration(Isocitrate) 0.004 M, Vmax 0.0001587 ± 8.667e-06 mol s^-1 g^-1, concentration(NADP+) 0 to 0.0001 M, Km(NADP+) 5.1e-06 ± 4.7e-07 M
  NADP+ + Isocitrate => CO2 + 2-Oxoglutarate + H+ + NADPH; tissue heart; cofactor Mn2+; concentration(Isocitrate) 0.016 M, Km(NADP+) 2.37e-05 ± 3.4e-06 M, concentration(Mn2+) 0.002 M, concentration(NADP+) 0 to 0.0001 M, Vmax 1.467e-06 ± 5e-08 mol s^-1 g^-1
  NADP+ + Isocitrate => CO2 + H+ + 2-Oxoglutarate + NADPH; tissue heart; cofactor Mn2+; Km(NADP+) 4.86e-06 ± 5.3e-07 M, Vmax 7.45e-05 ± 9e-06 mol s^-1 g^-1, concentration(Isocitrate) 0.004 M, concentration(Mn2+) 0.002 M, concentration(NADP+) 0 to 0.0001 M
  Isocitrate + NADP+ => H+ + CO2 + NADPH + 2-Oxoglutarate; tissue heart; cofactor Mn2+; concentration(Mn2+) 0.002 M, concentration(Isocitrate) 0.004 M, Km(NADP+) 1.24e-05 ± 1.1e-06 M, concentration(NADP+) 0 to 0.0001 M, Vmax 7.833e-06 ± 1.333e-06 mol s^-1 g^-1
  NADP+ + Isocitrate => NADPH + H+ + CO2 + 2-Oxoglutarate; tissue heart; cofactor Mn2+; Vmax 0.0002533 ± 6.667e-06 mol s^-1 g^-1, concentration(Isocitrate) 0.004 M, Km(NADP+) 5.27e-06 ± 4.5e-07 M, concentration(Mn2+) 0.002 M, concentration(NADP+) 0 to 0.0001 M
  NADP+ + Isocitrate => H+ + 2-Oxoglutarate + CO2 + NADPH; tissue heart; cofactor Mn2+; concentration(NADP+) 0 to 0.0001 M, concentration(Isocitrate) 0.004 M, Vmax 0.0001125 ± 2e-06 mol s^-1 g^-1, Km(NADP+) 1.08e-05 ± 6e-07 M, concentration(Mn2+) 0.002 M
  NADP+ + Isocitrate => 2-Oxoglutarate + CO2 + H+ + NADPH; tissue heart; cofactor Mn2+; recombinant; pH 7.4, 25 °C; Vmax 0.00066 ± 2e-05 mol s^-1 g^-1, concentration(Mn2+) 0.002 M, Km(Isocitrate) 7.47e-06 ± 9.7e-07 M, concentration(Isocitrate) 0 to 0.004 M, concentration(NADP+) 0.0001 M
  Isocitrate + NADP+ => CO2 + H+ + 2-Oxoglutarate + NADPH; tissue heart; cofactor Mn2+; concentration(NADP+) 0.0001 M, concentration(Mn2+) 0.002 M, Vmax 0.0001587 ± 8.667e-06 mol s^-1 g^-1, Km(Isocitrate) 0.000101 ± 8e-06 M, concentration(Isocitrate) 0 to 0.004 M
  Isocitrate + NADP+ => H+ + NADPH + 2-Oxoglutarate + CO2; tissue heart; cofactor Mn2+; concentration(NADP+) 0.0001 M, Vmax 1.467e-06 ± 5e-08 mol s^-1 g^-1, Km(Isocitrate) 0.00207 ± 0.000152 M, concentration(Isocitrate) 0 to 0.016 M, concentration(Mn2+) 0.002 M
  Isocitrate + NADP+ => 2-Oxoglutarate + H+ + NADPH + CO2; tissue heart; cofactor Mn2+; concentration(Mn2+) 0.002 M, concentration(Isocitrate) 0 to 0.004 M, Km(Isocitrate) 1.37e-05 ± 1.1e-06 M, Vmax 7.45e-05 ± 9e-06 mol s^-1 g^-1, concentration(NADP+) 0.0001 M
  Isocitrate + NADP+ => H+ + NADPH + 2-Oxoglutarate + CO2; tissue heart; cofactor Mn2+; Vmax 7.833e-06 ± 1.333e-06 mol s^-1 g^-1, concentration(Isocitrate) 0 to 0.004 M, Km(Isocitrate) 7.24e-05 ± 7.7e-06 M, concentration(Mn2+) 0.002 M, concentration(NADP+) 0.0001 M
  Isocitrate + NADP+ => CO2 + H+ + 2-Oxoglutarate + NADPH; tissue heart; cofactor Mn2+; concentration(NADP+) 0.0001 M, concentration(Isocitrate) 0 to 0.004 M, concentration(Mn2+) 0.002 M, Km(Isocitrate) 6.61e-05 ± 5e-06 M, Vmax 0.0002533 ± 6.667e-06 mol s^-1 g^-1
  NADP+ + Isocitrate => H+ + 2-Oxoglutarate + NADPH + CO2; tissue heart; cofactor Mn2+; Km(Isocitrate) 0.000367 ± 5.9e-05 M, concentration(Isocitrate) 0 to 0.004 M, concentration(Mn2+) 0.002 M, concentration(NADP+) 0.0001 M, Vmax 0.0001125 ± 2e-06 mol s^-1 g^-1
  NADP+ + Isocitrate => 2-Oxoglutarate + H+ + CO2 + NADPH; tissue heart; cofactor Mn2+; recombinant; pH 7.4, 25 °C; concentration(NADP+) 0.0001 M, Vmax 0.00066 ± 2e-05 mol s^-1 g^-1, concentration(Mn2+) 0 to 0.002 M, concentration(Isocitrate) 0.004 M, Km(Mn2+) 1.1e-07 ± 1e-08 M
  NADP+ + Isocitrate => NADPH + 2-Oxoglutarate + H+ + CO2; tissue heart; cofactor Mn2+; concentration(Mn2+) 0 to 0.002 M, Vmax 0.0001587 ± 8.667e-06 mol s^-1 g^-1, Km(Mn2+) 1.12e-05 ± 4e-07 M, concentration(NADP+) 0.0001 M, concentration(Isocitrate) 0.004 M
  NADP+ + Isocitrate => 2-Oxoglutarate + CO2 + NADPH + H+; tissue heart; cofactor Mn2+; concentration(Mn2+) 0 to 0.002 M, concentration(Isocitrate) 0.016 M, concentration(NADP+) 0.0001 M, Vmax 1.467e-06 ± 5e-08 mol s^-1 g^-1, Km(Mn2+) 6.68e-05 ± 7.1e-06 M
  Isocitrate + NADP+ => NADPH + 2-Oxoglutarate + CO2 + H+; tissue heart; cofactor Mn2+; concentration(Isocitrate) 0.004 M, concentration(Mn2+) 0 to 0.002 M, Vmax 7.45e-05 ± 9e-06 mol s^-1 g^-1, concentration(NADP+) 0.0001 M, Km(Mn2+) 4e-07 ± 6e-08 M
  Isocitrate + NADP+ => CO2 + H+ + NADPH + 2-Oxoglutarate; tissue heart; cofactor Mn2+; concentration(Mn2+) 0 to 0.002 M, concentration(NADP+) 0.0001 M, concentration(Isocitrate) 0.004 M, Km(Mn2+) 2.41e-06 ± 3.4e-07 M, Vmax 7.833e-06 ± 1.333e-06 mol s^-1 g^-1
  NADP+ + Isocitrate => 2-Oxoglutarate + NADPH + H+ + CO2; tissue heart; cofactor Mn2+; Vmax 0.0002533 ± 6.667e-06 mol s^-1 g^-1, concentration(NADP+) 0.0001 M, concentration(Mn2+) 0 to 0.002 M, Km(Mn2+) 3.28e-06 ± 2.7e-07 M, concentration(Isocitrate) 0.004 M
  Isocitrate + NADP+ => NADPH + 2-Oxoglutarate + CO2 + H+; tissue heart; cofactor Mn2+; Vmax 0.0001125 ± 2e-06 mol s^-1 g^-1, concentration(NADP+) 0.0001 M, concentration(Mn2+) 0 to 0.002 M, concentration(Isocitrate) 0.004 M, Km(Mn2+) 2.88e-05 ± 2.8e-06 M
  NADP+ + Isocitrate => H+ + CO2 + NADPH + 2-Oxoglutarate; tissue heart; cofactor Mn2+; concentration(Mn2+) 0.004 M, Vmax 0.0006 ± 5e-06 mol s^-1 g^-1, pH 5 to 8, concentration(Isocitrate) 0.008 M, pKa 5.23 ± 0.02, concentration(NADP+) 0.002 M
  Isocitrate + NADP+ => 2-Oxoglutarate + H+ + NADPH + CO2; tissue heart; cofactor Mn2+; pH 5 to 8, pKa 5.27 ± 0.03, concentration(Mn2+) 0.004 M, Vmax 0.0001405 ± 1.167e-06 mol s^-1 g^-1, concentration(Isocitrate) 0.008 M, concentration(NADP+) 0.002 M
  NADP+ + Isocitrate => 2-Oxoglutarate + NADPH + CO2 + H+; tissue heart; cofactor Mn2+; concentration(NADP+) 0.002 M, pKa 6.23 ± 0.02, concentration(Mn2+) 0.004 M, pH 5 to 8, Vmax 0.0001163 ± 1.5e-06 mol s^-1 g^-1, concentration(Isocitrate) 0.008 M
  NADP+ + Isocitrate => H+ + CO2 + NADPH + 2-Oxoglutarate; tissue heart; cofactor Mn2+; concentration(Isocitrate) 0.008 M, pH 5 to 8, pKa 5.43 ± 0.02, concentration(NADP+) 0.002 M, concentration(Mn2+) 0.004 M, Vmax 0.00027 ± 1.667e-06 mol s^-1 g^-1
Sus scrofa: isocitrate dehydrogenase (NADP+) (EC 1.1.1.42), IDH2 (P33198). Source: The kinetics of pig heart triphosphopyridine nucleotide-isocitrate dehydrogenase. I. Initial velocity, substrate and product inhibition, and isotope exchange studies (PMID 4151308).
  NADP+ + Isocitrate => CO2 + NADPH + H+ + 2-Oxoglutarate; tissue heart; cofactor Mg2+; rate law Random sequential; 25 °C; Kd(Isocitrate) 1.6e-06 ± 5e-07 M, Km(NADP+) 1.9e-07 ± 5e-08 M, Kd(NADP+) 5e-07 ± 1e-07 M, concentration(NADP+) 3.75e-07 to 6e-06 M, concentration(Isocitrate) 8e-07 to 3e-06 M, Km(Isocitrate) 5.6e-07 ± 6e-08 M, concentration(Mg2+) 0.002 M
  H+ + 2-Oxoglutarate + CO2 + NADPH => NADP+ + Isocitrate; tissue heart; cofactor Mg2+; rate law Random sequential with uncompetitive substrate inhibition; 25 °C; concentration(2-Oxoglutarate) 2e-05 to 0.001 M, Km(CO2) 0.0027 ± 0.0003 M, concentration(NADPH) 1e-05 M, concentration(Mg2+) 0.002 M, Km(2-Oxoglutarate) 2.5e-05 ± 4e-06 M, Ki(2-Oxoglutarate) 0.00048 ± 4e-05 M
  CO2 + NADPH + 2-Oxoglutarate + H+ => NADP+ + Isocitrate; tissue heart; cofactor Mg2+; rate law Random sequential; 25 °C; Km(CO2) 0.0021 ± 0.0003 M, concentration(2-Oxoglutarate) 0.0001 M, concentration(CO2) 0.00125 to 0.005 M, Km(NADPH) 1.4e-06 ± 3e-07 M, concentration(Mg2+) 0.002 M, concentration(NADPH) 1.43e-06 to 1e-05 M
  Isocitrate + NADP+ => H+ + CO2 + NADPH + 2-Oxoglutarate; tissue heart; cofactor Mg2+; rate law Random sequential; 25 °C; concentration(Isocitrate) 8e-07 to 3e-06 M, Kd(NADP+) 3.9e-07 ± 6e-08 M, concentration(Mg2+) 0.002 M, Km(Isocitrate) 1.2e-06 ± 1e-07 M, Km(NADP+) 3.6e-07 ± 5e-08 M, concentration(NADP+) 3.75e-07 to 6e-06 M, Kd(Isocitrate) 1.3e-06 ± 3e-07 M
  H+ + NADPH + 2-Oxoglutarate + CO2 => NADP+ + Isocitrate; tissue heart; cofactor Mg2+; rate law Random sequential with uncompetitive substrate inhibition; 25 °C; concentration(2-Oxoglutarate) 2e-05 to 0.001 M, Ki(2-Oxoglutarate) 0.001 ± 0.0003 M, concentration(Mg2+) 0.002 M, Km(2-Oxoglutarate) 1.6e-05 ± 9e-06 M, Km(CO2) 0.0019 ± 0.0006 M, concentration(NADPH) 1e-05 M
  2-Oxoglutarate + H+ + NADPH + CO2 => Isocitrate + NADP+; tissue heart; cofactor Mg2+; rate law Random sequential with uncompetitive substrate inhibition; 25 °C; Km(2-Oxoglutarate) 5.4e-05 ± 5e-06 M, concentration(2-Oxoglutarate) 2e-05 to 0.001 M, concentration(Mg2+) 0.002 M, concentration(CO2) 0.0095 M, Ki(2-Oxoglutarate) 0.0005 ± 4e-05 M, Km(NADPH) 2.8e-06 ± 2e-07 M
  Isocitrate + NADP+ => H+ + CO2 + NADPH + 2-Oxoglutarate; tissue heart; cofactor Mg2+; rate law Random sequential; 25 °C; Kd(NADP+) 3.6e-07 ± 9e-08 M, concentration(Mg2+) 0.002 M, concentration(Isocitrate) 8e-07 to 3e-06 M, concentration(NADP+) 3.75e-07 to 6e-06 M, Km(NADP+) 2e-07 ± 7e-08 M, Km(Isocitrate) 1.5e-06 ± 2e-07 M, Kd(Isocitrate) 2.6e-06 ± 1.2e-06 M
  CO2 + NADPH + H+ + 2-Oxoglutarate => NADP+ + Isocitrate; tissue heart; cofactor Mg2+; rate law Random sequential with uncompetitive substrate inhibition; 25 °C; Km(NADPH) 3.3e-06 ± 3e-07 M, Ki(2-Oxoglutarate) 0.00058 ± 5e-05 M, Km(2-Oxoglutarate) 5.6e-05 ± 6e-06 M, concentration(2-Oxoglutarate) 2e-05 to 0.001 M, concentration(CO2) 0.0095 M, concentration(Mg2+) 0.002 M
  Isocitrate + NADP+ => 2-Oxoglutarate + NADPH + CO2 + H+; tissue heart; cofactor Mg2+; rate law Product inhibition; 25 °C; Km(NADP+) 1.9e-07 ± 5e-08 M, concentration(NADP+) 0 to 1.02e-06 M, concentration(Mg2+) 0.002 M, concentration(NADPH) 0 to 6.5e-06 M, Ki(NADPH) 3.2e-07 ± 2e-08 M, concentration(Isocitrate) 1e-05 M
  NADPH + H+ + 2-Oxoglutarate + CO2 => Isocitrate + NADP+; tissue heart; cofactor Mg2+; rate law Product inhibition; 25 °C; Km(NADPH) 1.4e-06 ± 3e-07 M, concentration(CO2) 0.0108 M, concentration(2-Oxoglutarate) 0.0001 M, concentration(NADPH) 0 to 6.5e-06 M, concentration(Mg2+) 0.002 M, concentration(NADP+) 0 to 1.02e-06 M, Ki(NADP+) 2.9e-07 ± 2e-08 M
Sus scrofa: isocitrate dehydrogenase (NADP+) (EC 1.1.1.42), IDH2 (P33198). Source: Expression of pig heart mitochondrial NADP-dependent isocitrate dehydrogenase in Escherichia coli (PMID 8936592).
  Isocitrate + NADP+ => H+ + CO2 + NADPH + 2-Oxoglutarate; tissue heart; cofactor Mg2+; rate law Michaelis-Menten; recombinant; pH 7.4, 25 °C; concentration(NADP+) 0.0001 M, Km(Isocitrate) 7.74e-06 ± 1.8e-07 M, concentration(Isocitrate) 5e-06 to 0.004 M, concentration(Mg2+) 0.002 M
  Isocitrate + NADP+ => NADPH + 2-Oxoglutarate + CO2 + H+; tissue heart; cofactor Mg2+; rate law Michaelis-Menten; recombinant; pH 7.4, 25 °C; concentration(NADP+) 5e-06 to 0.0001 M, concentration(Isocitrate) 0.004 M, concentration(Mg2+) 0.002 M, Km(NADP+) 6.63e-06 ± 1.34e-06 M
Teladorsagia circumcincta: isocitrate dehydrogenase (NADP+) (EC 1.1.1.42). Source: The tricarboxylic acid cycle in L? Teladorsagia circumcincta: metabolism of acetyl CoA to succinyl CoA (PMID 21320492).
  Isocitrate + NADP+ => H+ + CO2 + NADPH + 2-Oxoglutarate; tissue larva; rate law Michaelis-Menten; pH 7.5, 30 °C; concentration(NADP+) 0 to 0.0005 M, Km(NADP+) 1e-05 ± 2e-06 M, concentration(Isocitrate) 0.004 M, Vmax 5e-07 ± 6.667e-08 mol s^-1 g^-1
  NADP+ + Isocitrate => 2-Oxoglutarate + NADPH + H+ + CO2; tissue larva; rate law Michaelis-Menten; pH 7.5, 30 °C; concentration(NADP+) 0.0005 M, Km(Isocitrate) 8e-05 ± 2e-05 M, Vmax/Km(Isocitrate) 0.0062 l g^-1 s^-1, Vmax 5e-07 ± 6.667e-08 mol s^-1 g^-1, concentration(Isocitrate) 0 to 0.005 M
Yarrowia lipolytica: isocitrate dehydrogenase (NADP+) (EC 1.1.1.42), YALI0_F04095g (Q6C2Y4). Source: Single arginine mutation in two yeast isocitrate dehydrogenases: biochemical characterization and functional implication (PMID 25502799).
  Isocitrate + NADP+ => H+ + NADPH + 2-Oxoglutarate + CO2; cofactor Mg2+; recombinant; pH 8, 25 °C; concentration(Isocitrate) 0.001 M, specific enz. activity 0.0005183 ± 2.667e-05 mol s^-1 g^-1, concentration(Mg2+) 0.002 M, Km(Isocitrate) 1.17e-05 ± 1.1e-06 M, kcat/Km(Isocitrate) 2.3e+06 M^-1 s^-1, Km(NADP+) 4.1e-06 ± 7.6e-07 M, concentration(NADP+) 0.0005 M, kcat 26.6 ± 0.87 s^-1
  Isocitrate + NADP+ => NADPH + CO2 + H+ + 2-Oxoglutarate; cofactor Mg2+
  Isocitrate + NADP+ => NADPH + H+ + CO2 + 2-Oxoglutarate; cofactor Mg2+